A human disease entry

Genes:
SELENBP1 (selenium binding protein 1)

Pathways:
Sulfur metabolism (hsa00920)

Name of this disease: Extraoral halitosis due to MTO deficiency
KEGG disease H02485
Category: Inherited metabolic disorder

Extraoral halitosis due to MTO deficiency (EHMTO) is a novel inborn error of metabolism. Mutations in SELENBP1 in patients with cabbage-like breath odor have been identified. The malodor was attributable to high levels of methanethiol and dimethylsulfide in their breath. SELENBP1 has been identified as the human methanethiol oxidase (MTO) catalyzing the conversion of methanethiol into formaldehyde, H2S, and hydrogen peroxide.

Classification:
Human diseases in ICD-11 classification > 05 Endocrine, nutritional or metabolic diseases > Metabolic disorders > Inborn errors of metabolism > 5C50  Inborn errors of amino acid or other organic acid metabolism

Cross-references:
ICD-11: 5C50.B
OMIM: 618148

References:
Pol A et al. Mutations in SELENBP1, encoding a novel human methanethiol oxidase, cause extraoral halitosis. Nat Genet 50:120-129 (2018) doi:10.1038/s41588-017-0006-7
